MNXR173861: ent-cassa-12,15-diene,NADPH:oxygen 11-oxidoreductase

Reaction: ent-cassa-12,15-diene + H(+) + O2 + NADPH = ent-11beta-hydroxycassa-12,15-diene + NADP(+) + H2O
Mass and charge balanced.
EC numbers: 1.14.13.145 (Transferred entry: 1.14.14.112)

The same reaction in each source database:
- ModelSEED rxn16707 (ent-cassa-12,15-diene,NADPH:oxygen 11-oxidoreductase; R09866; ent-cassa-12,15-diene 11-hydroxylase): NADPH + O2 + H+ + ent-Cassa-12,15-diene = H2O + NADP + ent-11beta-Hydroxycassa-12,15-diene
